Pathway: Xenobiotic degradation
Organism: Fusarium pseudograminearum (strain CS3096) (Wheat and barley crown-rot fungus)

Class: Xenobiotic degradation

Member: Gamma-lactamase FDB1, gene FDB1, UniProt K3VFR8, EC 3.1.1.-
  Function: Gamma-lactamase; part of the Fusarium detoxification of benzoxazolinone cluster involved in the degradation of benzoxazolinones produced by the host plant (PubMed:25727347, PubMed:26296598, PubMed:26828593). Maize, wheat, and rye produce the 2 benzoxazinone phytoanticipins 2,4-dihy-droxy-7-methoxy-1,4-benzoxazin-3-one (DIMBOA) and 2,4-dihydroxy-1,4-benzoxazin-3-one (DIBOA) that, due to their inherent instability once released, spontaneously degrade to the more stable corresponding benzoxazolinones, 6-methoxy-2-benzoxazolinone (MBOA) and 2-benzoxazolinone (BOA), respectively (By similarity). The first step in the detoxification of benzoxazolinones involves the hydrolysis of the cyclic ester bond of benzoxazolinones by the gamma-lactamase FDB1 to aminophenols (PubMed:26296598). FDB1 is able to convert BOA into 2-aminophenol (2-AP), as well as MBOA into 5-methoxy-2-aminophenol (2-AMP) (PubMed:25727347, PubMed:26296598). The N-malonyltransferase FDB2 then metabolizes aminophenols via N-malonylation to non-toxic malonamic acids (PubMed:26296598). FDB2 converts 2-AP into N-(2-hydroxyphenyl) malonamic acid (HPMA) and 2-AMP into N-(2-hydroxy-4-methoxyphenyl) malonamic acid (HMPMA) (PubMed:26296598). The cluster also contains 2 transcription factors (FDB3 and FPSE_08121), an aldo-keto reductase (FPSE_08125) that possibly associates with a ketone component of BOA and MBOA degradation, an esterase (FPSE_08126), an acyl-CoA transferase (FPSE_08120), a solute carrier protein (FPSE_08119) and a transmembrane transporter (FPSE_08127) proposed to shuttle metabolites of benzoxazolinone degradation (Probable).
  Evidence for the pathway: experimental (PMID:26296598)
Member: N-malonyltransferase FDB2, gene FDB2, UniProt K3VCL0, EC 2.3.1.-
  Function: N-malonyltransferase; part of the Fusarium detoxification of benzoxazolinone cluster involved in the degradation of benzoxazolinones produced by the host plant (PubMed:25727347, PubMed:26296598, PubMed:26828593). Maize, wheat, and rye produce the 2 benzoxazinone phytoanticipins 2,4-dihy-droxy-7-methoxy-1,4-benzoxazin-3-one (DIMBOA) and 2,4-dihydroxy-1,4-benzoxazin-3-one (DIBOA) that, due to their inherent instability once released, spontaneously degrade to the more stable corresponding benzoxazolinones, 6-methoxy-2-benzoxazolinone (MBOA) and 2-benzoxazolinone (BOA), respectively (By similarity). The first step in the detoxification of benzoxazolinones involves the hydrolysis of the cyclic ester bond of benzoxazolinones by the gamma-lactamase FDB1 to aminophenols (PubMed:26296598). FDB1 is able to convert BOA into 2-aminophenol (2-AP), as well as MBOA into 5-methoxy-2-aminophenol (2-AMP) (PubMed:25727347, PubMed:26296598). The N-malonyltransferase FDB2 then metabolizes aminophenols via N-malonylation to non-toxic malonamic acids (PubMed:26296598). FDB2 converts 2-AP into N-(2-hydroxyphenyl) malonamic acid (HPMA) and 2-AMP into N-(2-hydroxy-4-methoxyphenyl) malonamic acid (HMPMA) (PubMed:26296598). The cluster also contains 2 transcription factors (FDB3 and FPSE_08121), an aldo-keto reductase (FPSE_08125) that possibly associates with a ketone component of BOA and MBOA degradation, an esterase (FPSE_08126), an acyl-CoA transferase (FPSE_08120), a solute carrier protein (FPSE_08119) and a transmembrane transporter (FPSE_08127) proposed to shuttle metabolites of benzoxazolinone degradation (Probable).
  Evidence for the pathway: experimental (PMID:25727347)
